# ATP-dependent RNA helicase UAP56/SUB2
KEGG ortholog K12812
Symbol: DDX39B, UAP56, SUB2
EC: 5.6.2.7

Pathways
- Nucleocytoplasmic transport (map03013)
- mRNA surveillance pathway (map03015)
- Spliceosome (map03040)

Functional classification
- KEGG Orthology (KO) > Brite Hierarchies > Protein families: genetic information processing > Messenger RNA biogenesis
- KEGG Orthology (KO) > Brite Hierarchies > Protein families: genetic information processing > Spliceosome
- Enzymes > 5. Isomerases > 5.6  Isomerases altering macromolecular conformation > 5.6.2  Enzymes altering nucleic acid conformation > 5.6.2.7  DEAD-box RNA helicase
- Messenger RNA biogenesis > Eukaryotic type > mRNA surveillance and transport factors > Transport factors > EJC complex
- Spliceosome > Complex C > Other components > EJC/TREX
- Spliceosome > Other splicing related proteins > Spliceosome associated proteins (SAPs) > TREX complex

Genes in model organisms
- Homo sapiens (human): DDX39B
- Mus musculus (house mouse): Ddx39b
- Drosophila melanogaster (fruit fly): Hel25E
- Caenorhabditis elegans (nematode): hel-1
- Saccharomyces cerevisiae (budding yeast): SUB2
- Arabidopsis thaliana (thale cress): UAP56a, UAP56b
- Rattus norvegicus (rat): Ddx39b
- Danio rerio (zebrafish): ddx39b
- Schizosaccharomyces pombe (fission yeast): uap56
- Oryza sativa japonica (Japanese rice): AIP1, AIP2

Cross-references
- COG: COG0513
- GO: 0003724
- TC: 3.A.18.1 3.A.22.1

References
- Luo ML et al. Pre-mRNA splicing and mRNA export linked by direct interactions between UAP56 and Aly. Nature 413:644-7 (2001) doi:10.1038/35098106
- Boyne JR et al. Recruitment of the complete hTREX complex is required for Kaposi's sarcoma-associated herpesvirus intronless mRNA nuclear export and virus replication. PLoS Pathog 4:e1000194 (2008) doi:10.1371/journal.ppat.1000194
